Class: enzyme

Ligands:
- Approved drug: aspirin (inhibitor, inhibition; pIC50 5.6; human; PMID 22386242)
- Approved drug: benzquinamide (inhibitor, inhibition; pIC50 8.3; human)
- Approved drug: carprofen (inhibitor, inhibition; pIC50 7.0; human; PMID 21873070)
- Approved drug: celecoxib (inhibitor, inhibition, selective; pIC50 6.5; human; PMID 29031075)
- Approved drug: celecoxib (inhibitor, inhibition, selective; pIC50 8.7; human; PMID 12643942)
- Approved drug: diclofenac (inhibitor, inhibition; pIC50 7.7; human; PMID 17341061)
- Approved drug: esflurbiprofen (inhibitor, inhibition; pIC50 6.0; human; PMID 8809636)
- Approved drug: etodolac (inhibitor, inhibition, selective; pIC50 4.3; human; PMID 11804398)
- Approved drug: etoricoxib (inhibitor, inhibition, selective; pIC50 6.0; human; PMID 11160644)
- Approved drug: flurbiprofen (inhibitor, inhibition, non-selective; pIC50 8.0; human; PMID 10091674)
- Approved drug: ibuprofen (inhibitor, inhibition; pIC50 5.9; human; PMID 22091869)
- Approved drug: indomethacin (inhibitor, inhibition, non-selective; pIC50 5.6; human; PMID 29031075)
- Approved drug: ketoprofen (inhibitor, inhibition, non-selective; pIC50 6.2; human; PMID 18667313)
- Approved drug: ketorolac (inhibitor, inhibition; pIC50 4.2; human; PMID 22091869)
- Approved drug: ketorolac (inhibitor, inhibition; pIC50 6.9; human; PMID 22091869)
- Approved drug: lumiracoxib (inhibitor, inhibition, selective; pKi 6.5; human; PMID 17434872)
- Approved drug: meclofenamic acid (inhibitor, inhibition; pIC50 7.4; human; PMID 11844663)
- Approved drug: mefenamic acid (inhibitor, inhibition; pIC50 5.5; human; PMID 23454516)
- Approved drug: meloxicam (inhibitor, inhibition, selective; pIC50 6.3; human; PMID 9083488)
- Approved drug: naproxen (inhibitor, inhibition, non-selective; pIC50 5.6; human; PMID 9057869)
- Approved drug: nimesulide (inhibitor, inhibition; pIC50 6.2; human; PMID 15993594)
- Approved drug: oxaprozin (inhibitor, inhibition; pIC50 4.4; human; PMID 9650852)
- Approved drug: paracetamol (inhibitor, inhibition, non-selective; pKi 4.6; human; PMID 17884974)
- Approved drug: phenylbutazone (inhibitor, inhibition; pIC50 3.5; human; PMID 7562922)
- Approved drug: piroxicam (inhibitor, inhibition; pIC50 3.7; human; PMID 7562922)
- Approved drug: rofecoxib (inhibitor, inhibition, selective; pIC50 6.1-6.5; human; PMID 10377455)
- Approved drug: sulindac (inhibitor, inhibition; pIC50 5.5; human; PMID 20541701)
- Approved drug: suprofen (inhibitor, inhibition; pIC50 5.6; human; PMID 18667313)
- Approved drug: valdecoxib (inhibitor, inhibition, selective; pIC50 8.3; human; PMID 10715145)
- (R)-ARN2508 (inhibitor, inhibition; pIC50 4.6; human; PMID 26774927)
- (S)-ARN2508 (inhibitor, inhibition; pIC50 7.9; human; PMID 26774927)
- FK-881 (inhibitor, inhibition; pIC50 5.5; human; PMID 21745460)
- GW406381 (inhibitor, inhibition, selective; pIC50 8.5; human; PMID 15454242)
- HR1405-01 (inhibitor, inhibition; pIC50 6.5; human; PMID 14980665)
- NS-398 (inhibitor, inhibition; pIC50 8.7; human; PMID 10821716)
- NS-398 (inhibitor, inhibition, selective; pIC50 5.4; human; PMID 39502706)
- SC-236 (inhibitor, inhibition, selective; pIC50 8.0-8.3; human; PMID 9135032, 8663121)
- SC-560 (inhibitor, inhibition; pIC50 5.2; human; PMID 9789085)
- SC-58125 (inhibitor, inhibition, selective; pIC50 7.4; human; PMID 8663121)
- SWE101 (inhibitor, inhibition; pIC50 6.4; human; PMID 31436984)
- compound 10 [PMID: 34279934] (inhibitor, inhibition, selective; pIC50 6.1; human; PMID 34279934)
- compound 12a [PMID: 29031075] (inhibitor, inhibition, selective; pIC50 6.6; human; PMID 29031075)
- compound 3 [Uddin et al., 2020] (inhibitor, inhibition; pIC50 6.7; mouse)
- compound 9 [Kumar et al., 2019] (inhibitor, inhibition, selective; pIC50 6.4; human; PMID 31445233)
- naproxcinod (inhibitor, inhibition; human; PMID 19392579)
- peptide 30 [PMID: 27019010] (inhibitor, inhibition, selective; pIC50 7.2; human; PMID 27019010)
- resveratrol (inhibitor, inhibition; pIC50 6.1; human; PMID 20527891)
- tigemocoxib (inhibitor, inhibition, selective; pIC50 7.2; human; PMID 20709553)

Target: COX-2
Family: Cyclooxygenase
Genes: human PTGS2; mouse Ptgs2; rat Ptgs2